Irradiation induces ErbB/Rac1 activation to enhance proliferation and radiation resistance
Rac1 is a potential target to circumvent radioresistance. Wen-Ling Wang, et al. J Thorac Dis. 2016 Nov;8(11):E1475-E1477. PMC5179424, F1

Irradiation induces ErbB/Rac1 activation to enhance proliferation and radiation resistance. HER2 is overexpressed by NF-κB in radiation-induced adaptive breast cancer cells, and subsequently drives signaling to P-REX1 Rac1-GEF for RAC1 activation. The activated RAC1 upregulates downstream proliferation and anti-apototic pathway involved in radioresistance and metastasis in HFR-selected survival breast cancer cells. Inhibition of Rac1-GEF, P-REX1, or RAC1 by treatment with dominative RAC1, N17Rac1, or GEFs inhibitors, NSC23766 and Ehop-016, resensitizes the resistant cells to irradiation.

Automatic matches of the figure's words to Homo sapiens gene names (unchecked): ERBB2, MAPK3, RAC1, NFKB1, MAPK1
